Glutamate decarboxylase

Organism: Arabidopsis thaliana

Reactions catalysed
L-Glutamic acid + Hydrogen Ion => Carbon dioxide + γ-Aminobutyric acid

Subunits
Glutamate decarboxylase 1 (GAD1, UniProt Q42521), EC 4.1.1.15. Catalyzes the production of GABA. The calmodulin-binding is calcium-dependent and it is proposed that this may, directly or indirectly, form a calcium regulated control of GABA biosynthesis.
Glutamate decarboxylase 2 (GAD2, UniProt Q42472), EC 4.1.1.15. Catalyzes the production of GABA. The calmodulin-binding is calcium-dependent and it is proposed that this may, directly or indirectly, form a calcium regulated control of GABA biosynthesis.
Glutamate decarboxylase 3 (GAD3, UniProt Q9ZPS4), EC 4.1.1.15. Catalyzes the production of GABA. The calmodulin-binding is calcium-dependent and it is proposed that this may, directly or indirectly, form a calcium regulated control of GABA biosynthesis (By similarity).
Glutamate decarboxylase 4 (GAD4, UniProt Q9ZPS3), EC 4.1.1.15. Catalyzes the production of GABA. The calmodulin-binding is calcium-dependent and it is proposed that this may, directly or indirectly, form a calcium regulated control of GABA biosynthesis (By similarity).
Glutamate decarboxylase 5 (GAD5, UniProt Q9LSH2), EC 4.1.1.15. Catalyzes the production of GABA. The calmodulin-binding is calcium-dependent and it is proposed that this may, directly or indirectly, form a calcium regulated control of GABA biosynthesis (By similarity).